Work model
Biased activation of β2-AR/Gi/GRK2 signal pathway attenuated β1-AR sustained activation induced by β1-adrenergic receptor autoantibody. Hao Chen, et al. Cell Death Discov. 2021;7:340. PMC8576015, F7

Under the action of β1-AA, the sustained activation of β1-AR is due to the decrease of endocytosis. Biased activation of β2-AR/Gi/GRK2 signaling pathway can promote the endocytosis of β1-AR that restricted by β1-AA, leading to the termination of β1-AA-induced continuous activation of β1-AR and improvement of cardiac structure and function.
